znf385c (ZFIN:ZDB-GENE-091112-1)
GO-CAM causal activity model. Organism: Danio rerio.

Other statements:
- znf385c (located in nucleus) [PMID 25636963]